MNXR144697: isopentadecanoyl-UDP-glucosyltransferase (triglucosyl)

Reaction: UDP + Triglucosyl-1,2 diisopentadecanoylglycerol = UDP-alpha-D-glucose + Diglucosyl-1,2 diisopentadecanoylglycerol
Not balanced or not checked.
Compounds:
- UDP (MNXM1102128; chebi:58223), C9H11N2O12P2, charge -3, SMILES O=C1C=CN([C@@H]2O[C@H](COP(=O)([O-])OP(=O)([O-])[O-])[C@@H](O)[C@H]2O)C(=O)N1
- Triglucosyl-1,2 diisopentadecanoylglycerol (MNXM9176; seedM:cpd15713)
- UDP-alpha-D-glucose (MNXM1364019; chebi:58885), C15H22N2O17P2, charge -2, SMILES O=C1C=CN([C@@H]2O[C@H](COP(=O)([O-])OP(=O)([O-])O[C@H]3O[C@H](CO)[C@@H](O)[C@H](O)[C@H]3O)[C@@H](O)[C@H]2O)C(=O)N1
- Diglucosyl-1,2 diisopentadecanoylglycerol (MNXM6244; seedM:cpd15734)

The same reaction in each source database:
- ModelSEED rxn10250 (isopentadecanoyl-UDP-glucosyltransferase (triglucosyl)): UDP-glucose + Diglucosyl-1,2 diisopentadecanoylglycerol = UDP + Triglucosyl-1,2 diisopentadecanoylglycerol
